Organism: Anaeromyxobacter sp. (strain Fw109-5)

Sub-pathway: L-leucine from 3-methyl-2-oxobutanoate
Step 2 of 4: 3-isopropylmalate dehydratase large subunit, gene leuC (Anae109_1875), UniProt A7HBI2, EC 4.2.1.33
  (2R,3S)-3-isopropylmalate = (2S)-2-isopropylmalate [RHEA:32287]
  Cofactors: [4Fe-4S] cluster
  Function: Catalyzes the isomerization between 2-isopropylmalate and 3-isopropylmalate, via the formation of 2-isopropylmaleate.
  Evidence for the pathway: by sequence model
Step 2 of 4: 3-isopropylmalate dehydratase small subunit, gene leuD (Anae109_1876), UniProt A7HBI3, EC 4.2.1.33
  (2R,3S)-3-isopropylmalate = (2S)-2-isopropylmalate [RHEA:32287]
  Evidence for the pathway: by sequence model

Pathway: L-leucine biosynthesis (amino-acid biosynthesis) in Anaeromyxobacter sp. (strain Fw109-5).
